Type: chemical
Organism: Homo sapiens

Targets:
1. [this chemical] up-regulates the activity of ADRA2A by chemical activation. PMID 8784451
2. [this chemical] up-regulates the activity of ADRA2C by chemical activation. PMID 8784451

Regulator: apraclonidine
Identifier: CHEBI:2788